MNXR118979: reaction in the MetaNetX namespace

Reaction: CO2 + 10-decarboxymethylaclacinomycin T + Acceptor + H2O = 15-demethylaclacinomycin T + a reduced two electron carrier + O2
Not balanced or not checked.
Compounds:
- CO2 (MNXM13; chebi:16526), CO2, charge 0, SMILES O=C=O
- 10-decarboxymethylaclacinomycin T (MNXM146485; chebi:85430), C28H33NO9, charge 0, SMILES CC[C@@]1(O)C[C@H](O[C@H]2C[C@H]([NH+](C)C)[C@H](O)[C@H](C)O2)C2=C(C=C3C(=O)C4=C(C(=O)C3=C2[O-])C(O)=CC=C4)[C@H]1O
- Acceptor (MNXM8975; keggC:C00028)
- H2O (WATER; mnx:WATER), H2O, charge 0, SMILES [H]O[H]
- 15-demethylaclacinomycin T (MNXM145799; chebi:74354), C29H33NO10, charge 0, SMILES CC[C@@]1(O)C[C@H](O[C@H]2C[C@H]([NH+](C)C)[C@H](O)[C@H](C)O2)C2=C(C=C3C(=O)C4=C(C(=O)C3=C2O)C(O)=CC=C4)[C@H]1C(=O)[O-]
- a reduced two electron carrier (MNXM36; metacycM:Donor-H2), H4*, charge 0, SMILES [H][*]([H])([H])[H]
- O2 (MNXM735438; chebi:15379), O2, charge 0, SMILES O=O
EC numbers: 4.1.1

The same reaction in each source database:
- MetaCyc RXN-14862: 15-demethoxyaclacinomycin T + H+ + dioxygen + a reduced two electron carrier => 10-decarboxymethylaclacinomycin T + CO2 + H2O + an oxidized electron carrier
- ModelSEED rxn46616: O2 + H+ + Donor-H2 + 15-Demethylaclacinomycin T = H2O + CO2 + Acceptor + 10-decarboxymethylaclacinomycin T
